MNXR201676: reaction in the MetaNetX namespace

Reaction: Na(+) (MNXM27) [side 1] + an O-acyl-(R)-carnitine (MNXM727535) [side 1] = Na(+) (MNXM27) [side 2] + an O-acyl-(R)-carnitine (MNXM727535) [side 2]
Mass and charge balanced. Transport between compartments.

The same reaction in each source database:
- Rhea 72107: an O-acyl-(R)-carnitine(out) + Na(+)(out) = an O-acyl-(R)-carnitine(in) + Na(+)(in)
